Organisms with evidence: Toxicodendron vernicifluum
Source: PlantCyc 17.0

Reactions in order:
1. 3-[(8Z,11E,13Z)-pentadeca-8,11,13-trien-1-yl] )catechol + dioxygen + a reduced two electron carrier => 8'-(3,4-dihydroxy-5-alkenyl)phenyl-3-[9'E,11'E,13'Z-pentadecatrienyl]catechol + H2O + an oxidized electron carrier (EC 1.10.3)
   enzyme: lacquer laccase [Toxicodendron vernicifluum], encoded by laccase. Note: A cDNA clone was isolated from stems and leaves of Japanese lacquer tree Toxicodendron vernicifluum. The cDNA was recombinantly expressed in E. coli and the molecular weight of the protein was determined at 59.05 kDa. The protein was shown to be a multicopper oxidase and the primary and secondary structure was determined. The crystal structure shows it to be similar to fungal laccase and consists of beta sheets (28.7%) and random structures (67.0%) and the alpha helix content (4.3%).
   enzyme: L2 laccase [Toxicodendron vernicifluum], gene not recorded; evidence: PMID 16580725. Note: An isoenzyme was purified by continous gradient elution chromatography from Toxicodendron vernicifluum latex. The isoenzyme was characterized for its spectral properties by FTIR and MALDI-TOF spectroscopy. Themolecular weight of the purified protein was determined at 12.0 kDa by SDS-PAGE. The protein was shown to have laccase activty with the characteristic copper centre.
   enzyme: laccase [Toxicodendron vernicifluum], gene not recorded; evidence: PMID 16580725. Note: An isoenzyme from the latex of Toxicodendron vernicifluum was purified by continous gradient elution chromatography and characterized by FTIR and MALDI-TOF spectroscopy. The molecular weight of the purified protein was determined at 10.9 kDa by SDS-PAGE. The isoenzyme was shown to have laccase activity. This protein like other laccases posses 4 copper atoms per enzyme molecule.
2. 3-[(8Z,11E,13Z)-pentadeca-8,11,13-trien-1-yl] )catechol + dioxygen => dimeric urushiol peroxide + H2O (EC 1.10.3)
   enzyme: lacquer laccase [Toxicodendron vernicifluum], encoded by laccase. Note: A cDNA clone was isolated from stems and leaves of Japanese lacquer tree Toxicodendron vernicifluum. The cDNA was recombinantly expressed in E. coli and the molecular weight of the protein was determined at 59.05 kDa. The protein was shown to be a multicopper oxidase and the primary and secondary structure was determined. The crystal structure shows it to be similar to fungal laccase and consists of beta sheets (28.7%) and random structures (67.0%) and the alpha helix content (4.3%).
   enzyme: L2 laccase [Toxicodendron vernicifluum], gene not recorded; evidence: PMID 16580725. Note: An isoenzyme was purified by continous gradient elution chromatography from Toxicodendron vernicifluum latex. The isoenzyme was characterized for its spectral properties by FTIR and MALDI-TOF spectroscopy. Themolecular weight of the purified protein was determined at 12.0 kDa by SDS-PAGE. The protein was shown to have laccase activty with the characteristic copper centre.
   enzyme: laccase [Toxicodendron vernicifluum], gene not recorded; evidence: PMID 16580725. Note: An isoenzyme from the latex of Toxicodendron vernicifluum was purified by continous gradient elution chromatography and characterized by FTIR and MALDI-TOF spectroscopy. The molecular weight of the purified protein was determined at 10.9 kDa by SDS-PAGE. The isoenzyme was shown to have laccase activity. This protein like other laccases posses 4 copper atoms per enzyme molecule.

Genes (1): laccase

Pathway name: oligomeric urushiol biosynthesis

Identifier: PWY-5787
Pathway class: Aromatic Compound Biosynthesis
References: PMID 12121769

Summary:
The ancient lacquerware art from Japan is world famous for the long lasting, tough and brilliant film used as coating material. This comes from natural exudates of lacquer trees Toxicodendron vernicifluum called urushi. The urushi exudates are collected from artificial wounds on the lacquer tree. The exudate contains a mixture of urushiols, glycoproteins and saccharides, fresh exudate's has nearly 70% monomeric urushiols. The glycoproteins in the exudate are copper-containing enzymes like peroxidases, laccases and stellacyanin [PMID 12121769]. The urushiols are catechol derivatives linked to unsaturated hydrocarbon chains consisting of mixtures of monoenes, dienes, and trienes at the 3 or 4 position of catechol. Urushi has not been synthesized although several analogues are available. Natural urushi is desired as it provides an environment friendly method for coating technologies. Film formation occurs at room temperature without aid of organic solvents. Laccase is the polymerization catalyst of urushiol and acts during natural drying of the exudate. This enzyme was discovered in 1883 and has since been found to play a variety of roles; in the biosynthesis and degradation of lignin, pigment formation and detoxification [PMID 12121769]. They are found in fungi and higher plants, in plants, laccases are encoded by multigene families and have divergent roles. The laccase-catalyzed reaction of urushiol-quinone from urushiol was done with pyrocatechols. Urushiol-quinone participation in the oxidative polymerization and cross-linking of the sap has also been shown.
